Pathway: L-leucine degradation
Organism: Homo sapiens (Human)

Class: Amino-acid degradation

Sub-pathway: (S)-3-hydroxy-3-methylglutaryl-CoA from 3-isovaleryl-CoA
Step 1 of 3: Isovaleryl-CoA dehydrogenase, mitochondrial, gene IVD, UniProt P26440, EC 1.3.8.4, 1.3.8.1
  3-methylbutanoyl-CoA + oxidized [electron-transfer flavoprotein] + H(+) => 3-methylbut-2-enoyl-CoA + reduced [electron-transfer flavoprotein] [RHEA:12276] PMID:7640268
  a short-chain 2,3-saturated fatty acyl-CoA + oxidized [electron-transfer flavoprotein] + H(+) => a short-chain (2E)-enoyl-CoA + reduced [electron-transfer flavoprotein] [RHEA:47196] PMID:7640268
  butanoyl-CoA + oxidized [electron-transfer flavoprotein] + H(+) => (2E)-butenoyl-CoA + reduced [electron-transfer flavoprotein] [RHEA:24004] PMID:7640268
  pentanoyl-CoA + oxidized [electron-transfer flavoprotein] + H(+) => (2E)-pentenoyl-CoA + reduced [electron-transfer flavoprotein] [RHEA:43456] PMID:7640268
  hexanoyl-CoA + oxidized [electron-transfer flavoprotein] + H(+) => (2E)-hexenoyl-CoA + reduced [electron-transfer flavoprotein] [RHEA:43464] PMID:7640268
  Cofactors: FAD
  Location: Mitochondrion matrix
  Function: A mitochondrial matrix enzyme that catalyzes the third step in leucine catabolism, where isovaleryl-CoA (3-methylbutanoyl-CoA) is metabolized to 3-methylbut-2-enoyl-CoA (PubMed:7640268). To a lesser extent, it also participates in the first step in fatty acid beta-oxidation, in which it catalyzes the proR-proR stereospecific alpha,beta-dehydrogenation of other saturated short-chain acyl-CoA thioesters such as pentanoyl-CoA, hexanoyl-CoA and butanoyl-CoA, using the electron transfer flavoprotein (ETF) as their physiologic electron acceptor(PubMed:7640268).
Step 2 of 3: Methylcrotonoyl-CoA carboxylase subunit alpha, mitochondrial, gene MCCC1, UniProt Q96RQ3, EC 6.4.1.4
  3-methylbut-2-enoyl-CoA + hydrogencarbonate + ATP = 3-methyl-(2E)-glutaconyl-CoA + ADP + phosphate + H(+) [RHEA:13589] PMID:17360195, PMID:32561715
  Cofactors: biotin
  Location: Mitochondrion matrix
  Function: Biotin-attachment subunit of the 3-methylcrotonyl-CoA carboxylase, an enzyme that catalyzes the conversion of 3-methylcrotonyl-CoA to 3-methylglutaconyl-CoA, a critical step for leucine and isovaleric acid catabolism.
  Evidence for the pathway: experimental (PMID:17360195, PMID:32561715)
Step 2 of 3: Methylcrotonoyl-CoA carboxylase beta chain, mitochondrial, gene MCCC2, UniProt Q9HCC0, EC 6.4.1.4
  3-methylbut-2-enoyl-CoA + hydrogencarbonate + ATP = 3-methyl-(2E)-glutaconyl-CoA + ADP + phosphate + H(+) [RHEA:13589] PMID:17360195
  Location: Mitochondrion matrix
  Evidence for the pathway: experimental (PMID:17360195)
Step 3 of 3: Methylglutaconyl-CoA hydratase, mitochondrial, gene AUH, UniProt Q13825, EC 4.2.1.18, 4.2.1.56
  3-methyl-(2E)-glutaconyl-CoA + H2O => (3S)-3-hydroxy-3-methylglutaryl-CoA [RHEA:21536] PMID:12434311, PMID:16640564
  itaconyl-CoA + H2O => (3S)-citramalyl-CoA [RHEA:13785] PMID:29056341
  3-methylbut-2-enoyl-CoA + H2O => 3-hydroxyisovaleryl-CoA [RHEA:31079] PMID:16640564
  (2E)-glutaconyl-CoA + H2O => (S)-3-hydroxyglutaryl-CoA [RHEA:68456] PMID:16640564
  Location: Mitochondrion
  Evidence for the pathway: curator inference (PMID:12434311, PMID:16640564)
